MNXR129959: reaction in the MetaNetX namespace

Reaction: SSKQ-N-(2,4-dinitrophenyl)ethylenediamine (MNXM162280) + 2-Aminobenzoyl-ELR (MNXM165711) = 2-Aminobenzoyl-ELRSSKQ-N-(2,4-dinitrophenyl)ethylenediamine (MNXM165712) + H2O (WATER)
Not balanced or not checked.
EC numbers: 3.4.21

The same reaction in each source database:
- SABIO-RK 10697: H2O + 2-Aminobenzoyl-ELRSSKQ-N-(2,4-dinitrophenyl)ethylenediamine = SSKQ-N-(2,4-dinitrophenyl)ethylenediamine + 2-Aminobenzoyl-ELR
